3-(8'Z,11' E,13' Z-pentadecatrienyl )catechol (cpd23496) in ModelSEED biochemistry

formula C21H30O2, charge 0, mass 314.0; SMILES C/C=C\C=C\C/C=C\CCCCCCCc1cccc(O)c1O; InChIKey IYROWZYPEIMDDN-XTUOKWOTSA-N

Synonyms: 3-[(8Z,11E,13Z)-pentadeca-8,11,13-trien-1-yl] )catechol; 3-[(8Z,11E,13Z)-pentadeca-8,11,13-trien-1-yl]benzene-1,2-diol

MetaCyc CPD-12620

Consumed in:
- 2 3-(8'Z,11' E,13' Z-pentadecatrienyl )catechol <=> 2 H+ + 14'-(3,4-dihydroxy-5'-alkenyl) phenyl-3-[9'E,11' E,13' Z-pentacatrienl]catechol (rxn22024)
- O2 + 2 3-(8'Z,11' E,13' Z-pentadecatrienyl )catechol => 2 H+ + dimeric urushiol peroxide (rxn22025)
- O2 + 2 3-(8'Z,11' E,13' Z-pentadecatrienyl )catechol => H2O + 8'-(3,4-dihydroxy-5-alkenyl)phenyl-3-[9'E,11'E-pentadecatrienyl]catechol (rxn22032)
- O2 + 2 3-(8'Z,11' E,13' Z-pentadecatrienyl )catechol + Donor-H2 <=> 2 H2O + Acceptor + 8'-(3,4-dihydroxy-5-alkenyl)phenyl-3-[9'E,11'E-pentadecatrienyl]catechol (rxn42694)
- O2 + 2 3-(8'Z,11' E,13' Z-pentadecatrienyl )catechol => H2O + dimeric urushiol peroxide (rxn43210)